Causal activity model. Organism: Danio rerio.

1. activity of tet1 [mutant phenotype: PMID 29036334]
   is causally upstream of or within response to hypoxia [mutant phenotype: PMID 29036334]

Gene products: tet1

Model: ZDB-PUB-171017-1